chlorophyll a/b binding light-harvesting protein PcbB
KEGG ortholog K08919
Symbol: pcbB
